Organism: Clostridium cellulolyticum H10
Source: RegPrecise 3
Regulator type: RNA regulatory element
Size: 5 genes in 2 operons
Method: comparative genomics reconstruction; positions are relative to the first gene's start codon

Regulated operons:
- ribD-ribE-ribBA-ribH. Element: ATGACACTTCAGGGA... at -206 (score 102.3). Genes: ribD (Ccel_2006): Diaminohydroxyphosphoribosylaminopyrimidine deaminase (EC 3.5.4.26) / 5-amino-6-(5-phosphoribosylamino)uracil reductase (EC 1.1.1.193); ribE (Ccel_2005): Riboflavin synthase alpha chain (EC 2.5.1.9); ribBA (Ccel_2004): 3,4-dihydroxy-2-butanone 4-phosphate synthase / GTP cyclohydrolase II (EC 3.5.4.25); ribH (Ccel_2003): 6,7-dimethyl-8-ribityllumazine synthase (EC 2.5.1.9).
- ribU. Element: AATATCTTCAGGGCA... at -226 (score 116.2). Genes: ribU (Ccel_3408): Substrate-specific component RibU of riboflavin ECF transporter.

Regulon: FMN regulon
Biological process: Riboflavin biosynthesis
Effector: Flavin mononucleotide
Regulator family: RF00050
Regulog: FMN - Clostridiaceae
